Skin cancer, including related pathways and therapy and the role of luteolin derivatives as potential therapeutics
Skin cancer, including related pathways and therapy and the role of luteolin derivatives as potential therapeutics. Aleksandra M. Juszczak, et al. Med Res Rev. 2022 Jul;42(4):1423-1462. PMC9303584, F2

The molecular pathways in skin cancers. Objects highlighted in blue color symbolize RAS/RAF/MEK/ERK signaling cascade, also known as the mitogen‐activated protein kinase (MAPK) pathway. The oncogenes outlined in the green have been identified as the most common oncogenes with somatic mutations in skin cancer, especially melanoma. Presented pathways and steps, connected by arrows showing interdependencies, represent complex signaling pathways leading to cell proliferation or apoptosis [Color figure can be viewed at wileyonlinelibrary.com]

Candidate Homo sapiens genes, from OCR of the figure and alias matching: CDK6, CDK4, BRAF, MDM2, NF1, STAT1, STAT3, EGFR, CDK2, PTEN, BAD
